Feist2006_methanogenesis_OptiAcetate (BioModels MODEL5662377562): Transport reactions
Organism: an unnamed organism
88 reactions.

1. glycerol transport via channel
   Glycerol [cytosol] <=> Glycerol [extracellular]

2. L-glutamate transport via proton symport reversible
   L-Glutamate [extracellular] + H+ [extracellular] <=> L-Glutamate [cytosol] + H+ [cytosol]

3. phosphate transport via ABC system, EC 3.6.3.27
   ATP [cytosol] + H2O [cytosol] + Phosphate [extracellular] => ADP [cytosol] + H+ [cytosol] + 2 Phosphate [cytosol]

4. manganese transport via ABC system, EC 3.6.3.35
   ATP [cytosol] + H2O [cytosol] + Mn2+ [extracellular] => ADP [cytosol] + H+ [cytosol] + Mn2+ [cytosol] + Phosphate [cytosol]

5. riboflavin transport in via proton symport
   H+ [extracellular] + Riboflavin [extracellular] => H+ [cytosol] + Riboflavin [cytosol]

6. Cob 1 alamin-HBI transport via ABC system
   ATP [cytosol] + H2O [cytosol] + Cob I alamin-HBI [extracellular] => ADP [cytosol] + Cob I alamin-HBI [cytosol] + H+ [cytosol] + Phosphate [cytosol]

7. Glycoaldehydye reversible transport
   Glycolaldehyde [extracellular] <=> Glycolaldehyde [cytosol]

8. potassium transport in via proton symport
   H+ [extracellular] + potassium [extracellular] => H+ [cytosol] + potassium [cytosol]

9. potassium reversible transport via proton symport
   H+ [extracellular] + potassium [extracellular] <=> H+ [cytosol] + potassium [cytosol]

10. ydroxyphenylacetate transport in via proton symporter
   4-Hydroxyphenylacetate [extracellular] + H+ [extracellular] <=> 4-Hydroxyphenylacetate [cytosol] + H+ [cytosol]

11. chlorideion transport out via diffusion
   Chloride [extracellular] <=> Chloride [cytosol]

12. inorganic diphosphatase one proton translocation, EC 3.6.1.1
   H2O [cytosol] + Diphosphate [cytosol] => 2 Phosphate [cytosol] + H+ [extracellular]

13. thiamine transport via ABC system
   ATP [cytosol] + H2O [cytosol] + Thiamin [extracellular] => ADP [cytosol] + H+ [cytosol] + Phosphate [cytosol] + Thiamin [cytosol]

14. CO transporter via diffusion
   Carbon monoxide [cytosol] <=> Carbon monoxide [extracellular]

15. zinc transport via ABC system, EC 3.6.3.5
   ATP [cytosol] + H2O [cytosol] + Zinc [extracellular] => ADP [cytosol] + H+ [cytosol] + Phosphate [cytosol] + Zinc [cytosol]

16. L-lysine transport out via proton antiport reversible
   L-Lysine [cytosol] + H+ [extracellular] <=> H+ [cytosol] + L-Lysine [extracellular]

17. L-leucine reversible transport via proton symport
   H+ [extracellular] + L-Leucine [extracellular] <=> H+ [cytosol] + L-Leucine [cytosol]

18. CO2 transporter via diffusion
   CO2 [extracellular] <=> CO2 [cytosol]

19. H+-exporting ATPase, EC 3.6.3.6
   ATP [cytosol] + H+ [cytosol] + H2O [cytosol] => ADP [cytosol] + Phosphate [cytosol] + 2 H+ [extracellular]

20. molybdate transport via ABC system, EC 3.6.3.29
   ATP [cytosol] + H2O [cytosol] + Molybdate [extracellular] => ADP [cytosol] + H+ [cytosol] + Molybdate [cytosol] + Phosphate [cytosol]

21. pyruvate transport in via proton symport
   H+ [extracellular] + Pyruvate [extracellular] => H+ [cytosol] + Pyruvate [cytosol]

22. iron III dicitrate transport via ABC system
   ATP [cytosol] + H2O [cytosol] + 2 Citrate [extracellular] + Fe3+ [extracellular] => ADP [cytosol] + 2 Citrate [cytosol] + Fe3+ [cytosol] + H+ [cytosol] + Phosphate [cytosol]

23. Dimethyl sulfide Transport
   Dimethyl sulfide [extracellular] <=> Dimethyl sulfide [cytosol]

24. sulfate transport exchange via proton symport
   H+ [extracellular] + Sulfite [extracellular] <=> H+ [cytosol] + Sulfite [cytosol]

25. D-gluconate transport via proton symport reversible
   D-Gluconate [extracellular] + H+ [extracellular] <=> D-Gluconate [cytosol] + H+ [cytosol]

26. Pantothenate reversible transport via proton symport
   H+ [extracellular] + R -Pantothenate [extracellular] <=> H+ [cytosol] + R -Pantothenate [cytosol]

27. H2O transport via diffusion
   H2O [extracellular] <=> H2O [cytosol]

28. thiosulfate transport via ABC system, EC 3.6.3.25
   ATP [cytosol] + H2O [cytosol] + Thiosulfate [extracellular] => ADP [cytosol] + H+ [cytosol] + Phosphate [cytosol] + Thiosulfate [cytosol]

29. indole-3-acetate transport via proton symport
   H+ [cytosol] + Indole-3-acetate [cytosol] <=> H+ [extracellular] + Indole-3-acetate [extracellular]

30. ethanolamine transport in/out via proton symport
   Ethanolamine [extracellular] + H+ [extracellular] <=> Ethanolamine [cytosol] + H+ [cytosol]

31. sulfate transport in via proton symport
   H+ [extracellular] + Sulfate [extracellular] => H+ [cytosol] + Sulfate [cytosol]

32. phenylacetate transport in via proton symporter
   H+ [extracellular] + Phenylacetic acid [extracellular] <=> H+ [cytosol] + Phenylacetic acid [cytosol]

33. iron II transport via ABC system
   ATP [cytosol] + H2O [cytosol] + Fe2+ [extracellular] => ADP [cytosol] + Fe2+ [cytosol] + H+ [cytosol] + Phosphate [cytosol]

34. Methanol diffusion
   Methanol [extracellular] <=> Methanol [cytosol]

35. acetate reversible transport via proton symport
   Acetate [extracellular] + H+ [extracellular] <=> Acetate [cytosol] + H+ [cytosol]

36. unknown riboflavin degradation product diffusion
   unknown riboflavin degradation product [extracellular] <=> unknown riboflavin degradation product [cytosol]

37. Cobinamide transport via ABC system, EC 3.6.3.33
   ATP [cytosol] + H2O [cytosol] + Cobinamide [extracellular] => ADP [cytosol] + Cobinamide [cytosol] + H+ [cytosol] + Phosphate [cytosol]

38. Monomethylamine symport
   H+ [extracellular] + monomethylamine [extracellular] <=> H+ [cytosol] + monomethylamine [cytosol]

39. Alanine-Sodium symporter
   L-Alanine [extracellular] + Sodium [extracellular] <=> L-Alanine [cytosol] + Sodium [cytosol]

40. R -acetoin transport via proton symport
   R -Acetoin [extracellular] + H+ [extracellular] <=> R -Acetoin [cytosol] + H+ [cytosol]

41. h2s transport diffusion
   Hydrogen sulfide [extracellular] <=> Hydrogen sulfide [cytosol]

42. 4-Aminobenzoate mitochondrial transport via symport
   4-Aminobenzoate [extracellular] + H+ [extracellular] <=> 4-Aminobenzoate [cytosol] + H+ [cytosol]

43. H+/K+ gastric/non-gastric P-ATPase and ABC ATPase, EC 3.6.3.10, 3.6.3.12
   ATP [cytosol] + H2O [cytosol] + potassium [extracellular] => ADP [cytosol] + potassium [cytosol] + Phosphate [cytosol] + H+ [extracellular]

44. Glyceraldehyde facilitated diffusion
   D-Glyceraldehyde [extracellular] <=> D-Glyceraldehyde [cytosol]

45. Nicotinic acid uptake
   Nicotinate [extracellular] => Nicotinate [cytosol]

46. Na+/K+ exchanging ATPase 1, EC 3.6.3.9
   ATP [cytosol] + H2O [cytosol] + Sodium [cytosol] + potassium [extracellular] => ADP [cytosol] + H+ [cytosol] + potassium [cytosol] + Phosphate [cytosol] + Sodium [extracellular]

47. Trimethylamine symport
   H+ [extracellular] + trimethylamine [extracellular] <=> H+ [cytosol] + trimethylamine [cytosol]

48. iron III transport via ABC system, EC 3.6.3.30
   ATP [cytosol] + H2O [cytosol] + Fe3+ [extracellular] => ADP [cytosol] + Fe3+ [cytosol] + H+ [cytosol] + Phosphate [cytosol]

49. Urea transport via facilitate diffusion
   Urea [extracellular] <=> Urea [cytosol]

50. acetolactate reversible transport via proton symport
   S -2-Acetolactate [extracellular] + H+ [extracellular] <=> S -2-Acetolactate [cytosol] + H+ [cytosol]

51. Methane Transport
   methane [extracellular] <=> methane [cytosol]

52. L-proline transport in via proton symport
   H+ [extracellular] + L-Proline [extracellular] => H+ [cytosol] + L-Proline [cytosol]

53. sulfate transport via ABC system, EC 3.6.3.25
   ATP [cytosol] + H2O [cytosol] + Sulfate [extracellular] => ADP [cytosol] + H+ [cytosol] + Phosphate [cytosol] + Sulfate [cytosol]

54. folate transport via proton simport
   Folate [extracellular] + H+ [extracellular] <=> Folate [cytosol] + H+ [cytosol]

55. ATP synthase four protons for one ATP, EC 3.6.3.14
   ADP [cytosol] + Phosphate [cytosol] + 4 H+ [extracellular] <=> ATP [cytosol] + 3 H+ [cytosol] + H2O [cytosol]

56. Nitrogen exchange diffusion
   nitrogen [extracellular] <=> nitrogen [cytosol]

57. ammonia reversible transport
   Ammonium [extracellular] <=> Ammonium [cytosol]

58. Dimethylamine symport
   dimethylamine [extracellular] + H+ [extracellular] <=> dimethylamine [cytosol] + H+ [cytosol]

59. Glycine betaine transport via ABC system
   ATP [cytosol] + H2O [cytosol] + Glycine betaine [extracellular] => ADP [cytosol] + Glycine betaine [cytosol] + H+ [cytosol] + Phosphate [cytosol]

60. unknown cobalamin degradation product diffusion
   unknown degradation product of cbl1 for adocbl-HBI synthesis [extracellular] <=> unknown degradation product of cbl1 for adocbl-HBI synthesis [cytosol]

61. L-proline transport via ABC system
   ATP [cytosol] + H2O [cytosol] + L-Proline [extracellular] => ADP [cytosol] + H+ [cytosol] + Phosphate [cytosol] + L-Proline [cytosol]

62. sulfur diffusion
   Sulfur [extracellular] <=> Sulfur [cytosol]

63. Ech Hydrogenase
   2 ferredoxin reduced 2 4Fe-4S [cytosol] + 3 H+ [cytosol] <=> 2 ferredoxin oxidized 2 4Fe-4S [cytosol] + H2 [cytosol] + H+ [extracellular]

64. hydrogen transport
   H2 [cytosol] <=> H2 [extracellular]

65. F420-noneducing Hydrogenase
   1.8 H+ [cytosol] + methanophenazine oxidized [cytosol] + H2 [extracellular] => methanophenazine reduced [cytosol] + 1.8 H+ [extracellular]

66. Heterodisulphide reductase
   1.8 H+ [cytosol] + heterodisulfide [cytosol] + methanophenazine reduced [cytosol] => coenzyme b [cytosol] + coenzyme m [cytosol] + methanophenazine oxidized [cytosol] + 1.8 H+ [extracellular]

67. Methyl-H4SPT: coenzyme M methyltransferase
   coenzyme m [cytosol] + N5-methyl-tetrahydrosarcinapterin [cytosol] + 1.7 Sodium [cytosol] <=> tetrahydrosarcinapterin [cytosol] + methylcoenzyme m [cytosol] + 1.7 Sodium [extracellular]

68. F420 Deydrogenase
   coenzyme ferredoxin 420-2 reduced [cytosol] + 1.8 H+ [cytosol] + methanophenazine oxidized [cytosol] => coenzyme ferredoxin 420-2 oxidized [cytosol] + methanophenazine reduced [cytosol] + 1.8 H+ [extracellular]

69. Biotin uptake
   Biotin [extracellular] + H+ [extracellular] => Biotin [cytosol] + H+ [cytosol]

70. glycine reversible transport via sodium symport
   Glycine [extracellular] + Sodium [extracellular] <=> Glycine [cytosol] + Sodium [cytosol]

71. L-cysteine reversible transport via proton symport
   L-Cysteine [extracellular] + H+ [extracellular] <=> L-Cysteine [cytosol] + H+ [cytosol]

72. Methanethiol Transport
   Methanethiol [extracellular] <=> Methanethiol [cytosol]

73. L-isoleucine reversible transport via proton symport
   H+ [extracellular] + L-Isoleucine [extracellular] <=> H+ [cytosol] + L-Isoleucine [cytosol]

74. L-valine reversible transport via proton symport
   H+ [extracellular] + L-Valine [extracellular] <=> H+ [cytosol] + L-Valine [cytosol]

75. Cob 1 alamin transport via ABC system, EC 3.6.3.33
   ATP [cytosol] + H2O [cytosol] + Cob I alamin [extracellular] => ADP [cytosol] + Cob I alamin [cytosol] + H+ [cytosol] + Phosphate [cytosol]

76. sodium proton antiporter H:NA is 1:1
   Sodium [cytosol] + H+ [extracellular] <=> H+ [cytosol] + Sodium [extracellular]

77. calcium / sodium antiporter
   Calcium [cytosol] + Sodium [extracellular] <=> Sodium [cytosol] + Calcium [extracellular]

78. calcium transport via ABC system, EC 3.6.3, 3.6.3.8
   ATP [cytosol] + H2O [cytosol] + Calcium [extracellular] => ADP [cytosol] + Calcium [cytosol] + H+ [cytosol] + Phosphate [cytosol]

79. Copper export via ATPase, EC 3.6.3, 3.6.3.4
   ATP [cytosol] + Cu2+ [cytosol] + H2O [cytosol] => ADP [cytosol] + H+ [cytosol] + Phosphate [cytosol] + Cu2+ [extracellular]

80. Copper transport via ABC system, EC 3.6.3.4
   ATP [cytosol] + H2O [cytosol] + Cu2+ [extracellular] => ADP [cytosol] + Cu2+ [cytosol] + H+ [cytosol] + Phosphate [cytosol]

81. cobalt transport in/out via permease no H+
   Co2+ [cytosol] <=> Co2+ [extracellular]

82. Cobalt transport via ABC system
   ATP [cytosol] + H2O [cytosol] + Co2+ [extracellular] => ADP [cytosol] + Co2+ [cytosol] + H+ [cytosol] + Phosphate [cytosol]

83. magnesium transport via ABC system, EC 3.6.3.2
   ATP [cytosol] + H2O [cytosol] + magnesium [extracellular] => ADP [cytosol] + H+ [cytosol] + magnesium [cytosol] + Phosphate [cytosol]

84. magnesium transport in/out via permease no H+
   magnesium [cytosol] <=> magnesium [extracellular]

85. nickel transport via ABC system, EC 3.6.3.24
   ATP [cytosol] + H2O [cytosol] + nickel [extracellular] => ADP [cytosol] + H+ [cytosol] + nickel [cytosol] + Phosphate [cytosol]

86. nickel transport in/out via permease no H+
   nickel [cytosol] <=> nickel [extracellular]

87. cadmium transport out via ABC system, EC 3.6.3.3, 3.6.3.46
   ATP [cytosol] + Cadmium [cytosol] + H2O [cytosol] => ADP [cytosol] + H+ [cytosol] + Phosphate [cytosol] + Cadmium [extracellular]

88. cadmium transport in via ABC system, EC 3.6.3.46
   ATP [cytosol] + H2O [cytosol] + Cadmium [extracellular] => ADP [cytosol] + Cadmium [cytosol] + H+ [cytosol] + Phosphate [cytosol]